# Ppm1h (protein phosphatase 1H (PP2C domain containing))

Organism: Mus musculus
Source: PhosphoSitePlus regulatory sites

Modified sites with a known effect (2):
- S123 phosphorylation: RNSKRRSsLPNGEGL | function: phosphorylation; enzymatic activity, induced | note: phosphorylation at S210; dephosphorylation of SMAD1 | PMID 32600616
- S210 phosphorylation: RTLTRAAsLRGGVGA | function: phosphorylation; enzymatic activity, induced | note: dephosphorylation of SMAD1 | PMID 32600616

Protein type: EC 3.1.3.16; PHOSPHATASE; Phosphatase
UniProt: Q3UYC0
